MNXR176868: RXN-4848.c

Reaction: 3-hydroxy-15-dihydrolubimin (MNXM14560) = 3-hydroxylubimin (MNXM8116)
Not balanced or not checked.
Compounds:
- 3-hydroxy-15-dihydrolubimin (MNXM14560; chebi:191238), C15H26O3, charge 0, SMILES C=C(C)[C@@H]1CC[C@@]2(C1)[C@@H](CO)C[C@@H](O)[C@H](O)[C@H]2C
- 3-hydroxylubimin (MNXM8116; chebi:85160), C15H24O3, charge 0, SMILES C=C(C)[C@@H]1CC[C@]2(C1)[C@H](C)[C@@H](O)[C@H](O)C[C@@H]2C=O

The same reaction in each source database:
- ModelSEED rxn24020 (RXN-4848.c): 2 H+ + 3-hydroxylubimin = 3-hydroxy-15-dihydrolubimin
